OGFR-AS1 (Homo sapiens): relations recorded in Comparative Toxicogenomics Database

OGFR-AS1 is affected by N-Nitrosopyrrolidine [PMID 32234424]; O-methyleugenol [PMID 32234424]; aflatoxin B1 [PMID 32234424]; benzo[a]pyrene [PMID 32234424]; bisphenol A [PMID 31715268]; propofol [PMID 35238236]; sodium arsenite [PMID 29301061].